Molecular mechanisms underlying the renal protective effects of coenzyme Q10 in acute kidney injury
Molecular mechanisms underlying the renal protective effects of coenzyme Q10 in acute kidney injury. Shankun Zhao, et al. Cell Mol Biol Lett. 2022;27:57. PMC9308331, F2

Main molecular mechanisms of the renal protective effects developed by CoQ10 in different types of AKI. CoQ10 is an endogenous antioxidant. Under AKI treatment with CoQ10, multiple associated genes (e.g., iNOS, caspase-3, NF-κB, p53, and PON1) and a series of downstream signaling pathways (e.g., Nrf2/HO-1 pathway) were regulated, resulting in antioxidant, anti-apoptotic, and anti-inflammatory effects. CoQ10 coenzyme Q10, AKI acute kidney injury, ESWL extracorporeal shock wave lithotripsy, iNOS inducible nitric oxide synthase, PON1 paraoxonase 1, HO-1 heme oxygenase 1, ROS reactive oxygen species, Nrf2 nuclear factor erythroid 2-related factor 2
